Kinetic measurements of one enzymatic reaction
Zea mays: cytokinin dehydrogenase (EC 1.5.99.12), CKX1 (Q9T0N8). Source: Catalytic reaction of cytokinin dehydrogenase: preference fro quinones as electron acceptors (PMID 14965342).
  - forward direction; rate law Ternary Complex Mechanism; recombinant; pH 6.5, 37 °C; concentration(Caffeate) 0.0005 M, concentration(unknown compound) 4.5e-09 to 7.3e-07 M, concentration(N6-(delta2-Isopentenyl)-adenine) 0.00015 M, kcat 0.3 s^-1

Reaction: H2O + Caffeate + N6-(delta2-Isopentenyl)-adenine <-> Adenine + Reduced acceptor + 3-Methylbut-2-enal (SABIO-RK)
MetaNetX Reaction: MNXR132858